Kinetic measurements of one enzymatic reaction
Enterococcus faecalis: dihydroorotate dehydrogenase (fumarate) (EC 1.3.98.1), pyrK (P0DH76), pyrDB (P0DH74), pyrK (P0DH76). Source: Dihydroorotate dehydrogenase B of Enterococcus faecalis. Characterization and insights into chemical mechanism (PMID 10529184).
  - forward direction; rate law Michaelis-Menten; recombinant; pH 7.5; Km(L-Dihydroorotate) 2.76e-05 ± 1.2e-06 M, kcat/Km(L-Dihydroorotate) 3.8e-06 ± 3e-07 M^-1 s^-1, concentration(Reduced nitroblue tetrazolium) 0.0001 M, kcat 1.04 ± 0.2 s^-1

Reaction: L-Dihydroorotate + Nitroblue tetrazolium <-> H+ + Orotate + Reduced nitroblue tetrazolium (SABIO-RK)